A KEGG ortholog group

## Pathways
- MAPK signaling pathway (map04010)
- Cardiac muscle contraction (map04260)
- Adrenergic signaling in cardiomyocytes (map04261)
- Oxytocin signaling pathway (map04921)
- Hypertrophic cardiomyopathy (map05410)
- Arrhythmogenic right ventricular cardiomyopathy (map05412)
- Dilated cardiomyopathy (map05414)

## Diseases
- Cerebellar atrophy with seizures and variable developmental delay (H02645)

## Functional classification
- KEGG Orthology (KO) > Brite Hierarchies > Protein families: signaling and cellular processes > Ion channels
- Ion channels > Voltage-gated cation channels > Calcium channel, voltage-gated (Cav)

The ortholog described above: voltage-dependent calcium channel alpha-2/delta-2
KEGG ortholog K04859
Symbol: CACNA2D2

## Genes in model organisms
- Homo sapiens (human): CACNA2D2
- Mus musculus (house mouse): Cacna2d2
- Rattus norvegicus (rat): Cacna2d2
- Danio rerio (zebrafish): cacna2d2a, cacna2d2b

## Cross-references
- GO: 0005245
- TC: 8.A.18.2

## References
- Carboni GL et al. CACNA2D2-mediated apoptosis in NSCLC cells is associated with alterations of the intracellular calcium signaling and disruption of mitochondria membrane integrity. Oncogene 22:615-26 (2003) doi:10.1038/sj.onc.1206134
